Organism: Homo sapiens
Source: HGNC, mainclass

Members (12):
1. SLC5A1, SLC5A10, SLC5A11, SLC5A12, SLC5A2, SLC5A3, SLC5A4, SLC5A5, SLC5A6, SLC5A7, SLC5A8, SLC5A9

Category: Solute carrier family 5